Evolutionary conservation of the IIS pathway
Nutrigenomics as a tool to study the impact of diet on aging and age-related diseases: the Drosophila approach. Zoi Evangelakou, et al. Genes Nutr. 2019;14:12. PMC6498619, Fig. 3

Evolutionary conservation of the IIS pathway. Comparative depiction of the IIS pathway regulatory components and their evolutionary conservation in mammals and in Drosophila

Candidate Homo sapiens genes, from OCR of the figure and alias matching: IGF1, INS, AKT1, FOXO1, FOXO3, FOXO4, F3, TSC2, TSC1, RHEB
